MNXR153831: 17-methyl-3-hydroxy-hexa-decanoyl-ACP hydro-lyase

Reaction: 17-methyl-3-hydroxy-hexa-decanoyl-ACP (MNXM1091637) + NADP(+) (MNXM5) = 17-methyl-3-oxo-hexa-decanoyl-ACP (MNXM1091638) + NADPH (MNXM738702)
Not balanced or not checked.

The same reaction in each source database:
- BiGG 17M3OHO (17-methyl-3-hydroxy-hexa-decanoyl-ACP hydro-lyase): Nicotinamide adenine dinucleotide phosphate + 17-methyl-3-hydroxy-hexa-decanoyl-ACP = H+ + Nicotinamide adenine dinucleotide phosphate - reduced + 17-methyl-3-oxo-hexa-decanoyl-ACP
